# MAP3K14 (mitogen-activated protein kinase kinase kinase 14)

Organism: Homo sapiens
Source: PhosphoSitePlus kinase-substrate dataset
Notation: residue and position, then seven residues on each side, with modifiable residues in lower case

Substrates (6):
- ACTR2 (actin related protein 2): T238 QKLALEttVLVESYT in Actin (in vivo and in vitro); Y202 kLLLLRGyAFNHsAD in Actin (in vivo and in vitro); T237 EQKLALEttVLVESY in Actin (in vivo and in vitro)
- CHUK (component of inhibitor of nuclear factor kappa B kinase complex): S176 AKDVDQGsLCtsFVG in Pkinase (in vivo and in vitro); S180 DQGsLCtsFVGTLQY in Pkinase (in vivo)
- G6PD (glucose-6-phosphate dehydrogenase): S486 PIPYIYGsRGPtEAD in G6PD_C (in vitro); S278 VAMEKPAsTNSDDVR in G6PD_C (in vitro); S40 IFIIMGAsGDLAKKK in G6PD_N (in vivo and in vitro); S8 MAEQVALsrtQVCGI (in vitro)
- IKBKB (inhibitor of nuclear factor kappa B kinase subunit beta): S177 AkELDQGsLCtsFVG in Pkinase (in vivo); S181 DQGsLCtsFVGTLQy in Pkinase (in vivo)
- NFKB2 (nuclear factor kappa B subunit 2): S870 kEDsAyGsQsVEQEA (in vitro); S866 tAEVkEDsAyGsQsV (in vitro)
- NFKBIA (NFKB inhibitor alpha): S32 LLDDRHDsGLDsMkD (in vitro); S36 RHDsGLDsMkDEEyE (in vitro)
